Automatic matches of the figure's words to Homo sapiens gene names (unchecked): TNFSF14, NFYC, GNAI2, CCL3, TOE1, NFYB, GNAT3, GNAT2, GNAZ, GNAT1, COP1, NFYA, GNAO1, GNAI3, GNAI1

Caption: Photoperiodic regulation of FT expression by CO, and FT protein movement. A, Arabidopsis plants possess multiple regulatory components to specifically induce FT expression in the afternoon in long days. During the morning, the abundance of CO protein and its activity are decreased through interactions with various proteins. These mechanisms inhibit CO-dependent activation of FT in the morning. CO protein is destabilized through phyB, using two different E3 ubiquitin ligases, HOS1 and ZTL. Red light absorbed by phyB induces formation of the phyB-HOS1 complex that degrades CO. Together with GI protein, ZTL also destabilizes CO. In addition to protein stability regulation, transcriptional activity of CO is also directly suppressed by two B-BOX-containing proteins, BBX19 and miP1a. Both proteins are highly expressed in the morning to reduce the amount of active CO protein. MiP1a-dependent suppression of CO activity is attained by direct recruitment of TPL cotranscriptional repressor. Two AP2-domain transcription factors, TOE1 and TOE2, can also form a complex with CO to suppress CO activity in the morning. DELLA protein, the key repressor of the GA signaling pathway, interacts with CO to prevent its function potentially by interrupting its interaction with NF-Y. The RING domain protein, BOI, inhibits DNA binding activity of CO protein to the FT promoter. In the afternoon, CO protein is stabilized by two classes of blue-light photoreceptors: crys and FKF1 protein. Crys negatively regulate the function of the COP1-SPA complexes that degrade CO. The FKF1-GI complex binds to CO to stabilize it through unknown mechanisms. TOE1 may counteract the FKF1-dependent stabilization of CO by competing with CO for the same interacting domain of FKF1. Far-red light absorbed by phyA also contributes to stabilization of CO in the afternoon. Once CO is stabilized in the afternoon, CO activates transcription of FT. The NF-Y complex enhances the binding of CO protein to the FT promoter. CO also activates transcription of the FT transporter gene, NaKR1, in long-day afternoons. During the night, the COP1-SPA complexes actively degrade CO protein. Therefore, FT levels decline during the night. CO symbols drawn with the dotted line indicate a lower abundance of CO protein. B, Long-distance transport of FT protein is mediated by its interacting partners. FT is transported from companion cells of leaf phloem tissues (where it is synthesized) to the shoot apical meristem. Two transporter proteins are important for FT movement. FTIP1 is localized in the plasmodesmata that connects companion cells to the sieve elements, and is required for transport of FT from companion cells to sieve elements, whereas NaKR1 is responsible for long-distance movement of FT through sieve elements to the SAM. CCs, companion cells; SAM, shoot apical meristem; SEs, sieve elements.
Paper: Circadian Clock and Photoperiodic Flowering in Arabidopsis: CONSTANS Is a Hub for Signal Integration. Jae Sung Shim, et al. Plant Physiol. 2017 Jan;173(1):5-15. PMC5210731, Figure 2
Pathway figure: Photoperiodic regulation of FT expression by CO, and FT protein movement
